Organism: Homo sapiens
Source: CORUM
Cell line: human umbilical vein cell line EA.hy926
Purification: coimmunoprecipitation; western blot; Identification by mass spectrometry
Reference: PMID 28777577

Subunits (2):
- ANG (angiogenin): Angiogenin
- TUBB (tubulin beta class I): Tubulin beta chain

Complex: ANG-TUBB complex
Human angiogenin (hAng) is a member of the ribonuclease A superfamily and a potent inducer of neovascularization. The protein is also involved in many physiological processes, such as pregnancy, by promoting normal vascular development, as well as innate immunity by presenting antibacterial and antiviral activity. It was found to interact with the cytoplasmic tubulin TUBB. Tubulins are major constituent of microtubules (PMID: 28777577).
Functions: vasculogenesis; RNA nuclease activity; beta-tubulin binding
Disease: hAng has been associated with amyotrophic lateral sclerosis (ALS) and Parkinson’s disease, revealing that it plays a role in neural development (PMID: 28777577).
